methyl-1,4-benzoquinol (cpd25998) in ModelSEED biochemistry

formula C7H10O2, charge 0, mass 126.0; SMILES CC1=CC(O)C=CC1O; InChIKey LQCOHWADIZXTOZ-UHFFFAOYSA-N

MetaCyc CPD0-1157

Formed in:
- 2 NADPH + 2 H+ + methyl-1,4-benzoquinone <=> 2 NADP + methyl-1,4-benzoquinol (rxn41474)
Consumed in:
- NADP + methyl-1,4-benzoquinol => NADPH + 3 H+ + methyl-1,4-benzoquinone (rxn26316, EC 1.6.5.-)